ARS-1620
Homo sapiens, Comparative Toxicogenomics Database, MeSH C000629713

ARS-1620 results in decreased phosphorylation of protein:
- AKT1, MAPK1, MAPK3 (PMID 31332011)

ARS-1620 binds to protein mutant form:
- KRAS (PMID 31666701)
